Caption: Proposed schematic of NAA synthesis in neuronal mitochondria. Dashed lines show α-ketoglutarate pathway through GDH that is bypassed by synthesis through AAT. As more pyruvate enters the cycle NAA synthesis is increased, aspartate export from mitochondria is decreased and NAA export is increased. See text for details. AAT, aspartate amino-transferase (also known as glutamate oxaloacetate transaminase); Asp-NAT, aspartate N-acetyltransferase; GDH, glutamate dehydrogenase; NH3, ammonia.
Paper: N-Acetylaspartate reductions in brain injury: impact on post-injury neuroenergetics, lipid synthesis, and protein acetylation. John R. Moffett, et al. Front Neuroenergetics. 2013;5:11. PMC3872778, F3
Pathway figure: Proposed schematic of NAA synthesis in neuronal mitochondria
